Curated chemical-gene interactions, Comparative Toxicogenomics Database
Organism: Mus musculus

The compound results in increased expression of protein:
- Bdnf (PMID 27988398)

The compound results in decreased expression of protein:
- Casp3 (PMID 27988398)

Effects on cell and tissue processes:
- the compound results in decreased corticosterone secretion, in Serum (PMID 27988398)
- the compound results in decreased response to stress, in Serum (PMID 27988398)

Compound: so-ochim-tang-gamibang (MeSH C000621168)
